Organism: Homo sapiens
Assembly: Homopentamer

Components:
PLN (Phospholamban, UniProt P26678), 5 copies

Ligands: Sarcoplasmic/endoplasmic reticulum calcium ATPase 1 (O14983); Sarcoplasmic/endoplasmic reticulum calcium ATPase 2 (P16615).
Disease: Cardiomyopathy, familial hypertrophic 18 (CMH18) [MONDO:0013475], or Familial isolated hypertrophic cardiomyopathy: A hereditary heart disorder characterized by ventricular hypertrophy, which is usually asymmetric and often involves the interventricular septum. The symptoms include dyspnea, syncope, collapse, palpitations, and chest pain. They can be readily provoked by exercise. The disorder has inter- and intrafamilial variability ranging from benign to malignant forms with high risk of cardiac failure and sudden cardiac death
Reactome: R-HSA-5578810, R-HSA-5578811
PDB structures: 1ZLL, 2hyn
Evidence: physical interaction evidence used in manual assertion (ECO:0000353); intact:EBI-6624969
References: PMID 26673394, PMID 16043693

Complex: Cardiac phospholamban complex
Complex Portal accession: CPX-51
Also called: cardiac PLB complex; cardiac PLN complex

The cardiac PLN complex is a homopentamer found in the sarcoplasmic reticulum (SR) membrane of the cardiomyocytes and acts as a regulator of intracellular calcium levels. Cardiac PLN is a main determinant of muscle contraction and relaxation. In the unphosphorylated form PLN inhibits the sarco(endo)plasmic reticulum calcium ATPase (SERCA), a membrane protein responsible for the pumping most of the calcium from the cytoplasm to the SR, thereby causing a relaxation of myofibrils.

Properties: The cardiac PLN homopentamer is a 30-kDa complex composed of 5 PLN monomers. Each of the monomers consists of a short, positively charged amphipathic (AP) alpha-helix, an extended linker and a long TM alpha-helix. PLN pentamer forms an unusual bell flower-like assembly held together by leucine/isoleucine zipper motifs along the membrane-spanning helices. The structure has some unexpected features, such as a strong curvature of the TM helix and an axial orientation of the AP helix. The architecture of the complex resembles that of a channel, which is consistent with the theory that PLN could also function as an ion channel.

Gene Ontology: negative regulation of calcium-transporting ATPase activity (GO:1901895); regulation of cardiac muscle cell contraction (GO:0086004); calcium channel regulator activity (GO:0005246); phospholamban complex (GO:1990629); regulation of calcium ion transport (GO:0051924)